Choline (part 15 of 28)
Mus musculus, Comparative Toxicogenomics Database, MeSH D002794

- [Methionine deficiency co-treated with Choline deficiency co-treated with Folic Acid deficiency] results in decreased methylation of MCC gene (PMID 20938992)
- [Methionine deficiency co-treated with Choline deficiency co-treated with Folic Acid deficiency] results in decreased expression of MCCC2 mRNA (PMID 20938992)
- [Methionine deficiency co-treated with Choline deficiency co-treated with Folic Acid deficiency] results in increased expression of MCM2 mRNA (PMID 20938992)
- [Methionine co-treated with Choline co-treated with Folic Acid co-treated with Betaine co-treated with Vitamin B 12 co-treated with Zinc co-treated with Phenobarbital] results in increased expression of MCM5 mRNA (PMID 33549593)
- [Methionine co-treated with Choline co-treated with Folic Acid co-treated with Betaine co-treated with Vitamin B 12 co-treated with Zinc co-treated with Phenobarbital] results in increased expression of MCM6 mRNA (PMID 33549593)
- [Methionine deficiency co-treated with Choline deficiency co-treated with Folic Acid deficiency] results in increased expression of MCM6 mRNA (PMID 20938992)
- [Methionine deficiency co-treated with Choline deficiency co-treated with Folic Acid deficiency] results in increased methylation of MCM7 gene (PMID 20938992)
- [Methionine deficiency co-treated with Choline deficiency co-treated with Folic Acid deficiency] results in increased expression of MCOLN2 mRNA (PMID 20938992)
- [Methionine deficiency co-treated with Choline deficiency co-treated with Folic Acid deficiency] results in decreased expression of MCPH1 mRNA (PMID 20938992)
- [Methionine deficiency co-treated with Choline deficiency co-treated with Folic Acid deficiency] results in increased methylation of MCU gene (PMID 20938992)
- [Methionine deficiency co-treated with Choline deficiency co-treated with Folic Acid deficiency] results in increased expression of MCUB mRNA (PMID 20938992)
- [Methionine deficiency co-treated with Choline deficiency co-treated with Folic Acid deficiency] results in increased expression of MDFIC mRNA (PMID 20938992)
- [Methionine deficiency co-treated with Choline deficiency co-treated with Folic Acid deficiency] results in increased methylation of MDGA2 gene (PMID 20938992)
- [Methionine deficiency co-treated with Choline deficiency co-treated with Folic Acid deficiency] results in increased expression of MDH1B mRNA (PMID 20938992)
- [Methionine deficiency co-treated with Choline deficiency co-treated with Folic Acid deficiency] results in increased expression of MDK mRNA (PMID 20938992)
- [Methionine deficiency co-treated with Choline deficiency co-treated with Folic Acid deficiency] results in increased expression of MDM1 mRNA (PMID 20938992)
- [Methionine deficiency co-treated with Choline deficiency co-treated with Folic Acid deficiency] results in increased methylation of MDM2 gene (PMID 20938992)
- [Methionine deficiency co-treated with Choline deficiency co-treated with Folic Acid deficiency] results in decreased methylation of and results in increased expression of ME2 (PMID 20938992)
- [Methionine deficiency co-treated with Choline deficiency co-treated with Folic Acid deficiency] results in decreased methylation of ME2 gene (PMID 20938992)
- [Methionine deficiency co-treated with Choline deficiency co-treated with Folic Acid deficiency] results in increased expression of ME2 mRNA (PMID 20938992)
- [Methionine deficiency co-treated with Choline deficiency co-treated with Folic Acid deficiency] results in decreased methylation of MED10 gene (PMID 20938992)
- [Methionine deficiency co-treated with Choline deficiency co-treated with Folic Acid deficiency] results in decreased methylation of MED14 gene (PMID 20938992)
- [Methionine deficiency co-treated with Choline deficiency co-treated with Folic Acid deficiency] results in decreased expression of MED25 mRNA (PMID 20938992)
- [Methionine deficiency co-treated with Choline deficiency co-treated with Folic Acid deficiency] results in increased methylation of MED27 gene (PMID 20938992)
- [Methionine deficiency co-treated with Choline deficiency co-treated with Folic Acid deficiency] results in increased methylation of MEF2A gene (PMID 20938992)
- [Methionine deficiency co-treated with Choline deficiency co-treated with Folic Acid deficiency] results in increased expression of MEG3 mRNA (PMID 20938992)
- [Methionine deficiency co-treated with Choline deficiency co-treated with Folic Acid deficiency] results in decreased methylation of MEIS1 gene (PMID 20938992)
- [Methionine deficiency co-treated with Choline deficiency co-treated with Folic Acid deficiency] results in increased expression of MEIS1 mRNA (PMID 20938992)
- [Methionine deficiency co-treated with Choline deficiency co-treated with Folic Acid deficiency] results in increased expression of MEIS3 mRNA (PMID 20938992)
- [Methionine deficiency co-treated with Choline deficiency co-treated with Folic Acid deficiency] results in increased expression of MELK mRNA (PMID 20938992)
- [Methionine deficiency co-treated with Choline deficiency co-treated with Folic Acid deficiency] results in increased expression of MELTF mRNA (PMID 20938992)
- [Methionine deficiency co-treated with Choline deficiency co-treated with Folic Acid deficiency] results in increased expression of MEOX1 mRNA (PMID 20938992)
- [Methionine deficiency co-treated with Choline deficiency co-treated with Folic Acid deficiency] results in increased expression of MEP1A mRNA (PMID 20938992)
- [Methionine deficiency co-treated with Choline deficiency co-treated with Folic Acid deficiency] results in decreased methylation of and results in increased expression of MESP1 (PMID 20938992)
- [Methionine deficiency co-treated with Choline deficiency co-treated with Folic Acid deficiency] results in decreased methylation of MESP1 gene (PMID 20938992)
- [Methionine deficiency co-treated with Choline deficiency co-treated with Folic Acid deficiency] results in increased expression of MESP1 mRNA (PMID 20938992)
- [Methionine deficiency co-treated with Choline deficiency co-treated with Folic Acid deficiency] results in decreased expression of MET mRNA (PMID 20938992)
- [Methionine deficiency co-treated with Choline deficiency co-treated with Folic Acid deficiency] results in increased methylation of METTL2 gene (PMID 20938992)
- [Methionine deficiency co-treated with Choline deficiency co-treated with Folic Acid deficiency] results in decreased methylation of METTL27 gene (PMID 20938992)
- [Methionine deficiency co-treated with Choline deficiency co-treated with Folic Acid deficiency] results in decreased methylation of METTL3 gene (PMID 20938992)
- [Methionine deficiency co-treated with Choline deficiency co-treated with Folic Acid deficiency] results in decreased methylation of METTL5 gene (PMID 20938992)
- [Methionine deficiency co-treated with Choline deficiency co-treated with Folic Acid deficiency] results in decreased methylation of METTL6 gene (PMID 20938992)
- [Methionine deficiency co-treated with Choline deficiency co-treated with Folic Acid deficiency] results in decreased methylation of METTL9 gene (PMID 20938992)
- [Methionine deficiency co-treated with Choline deficiency co-treated with Folic Acid deficiency] results in increased expression of MFAP2 mRNA (PMID 20938992)
- [Methionine deficiency co-treated with Choline deficiency co-treated with Folic Acid deficiency] results in increased expression of MFGE8 mRNA (PMID 20938992)
- [Methionine deficiency co-treated with Choline deficiency co-treated with Folic Acid deficiency] results in decreased expression of MFHAS1 mRNA (PMID 20938992)
- [Methionine deficiency co-treated with Choline deficiency co-treated with Folic Acid deficiency] results in increased expression of MFSD2 mRNA (PMID 20938992)
- [Methionine deficiency co-treated with Choline deficiency co-treated with Folic Acid deficiency] results in decreased expression of MGAM mRNA (PMID 20938992)
- [Methionine deficiency co-treated with Choline deficiency co-treated with Folic Acid deficiency] results in decreased expression of MGLL mRNA (PMID 20938992)
- [Choline deficiency co-treated with Folic Acid deficiency co-treated with Methionine deficiency] results in increased expression of MGST2 mRNA (PMID 29127188)
- [Methionine deficiency co-treated with Choline deficiency co-treated with Folic Acid deficiency] results in increased expression of MGST2 mRNA (PMID 20938992)
- [Methionine deficiency co-treated with Choline deficiency co-treated with Folic Acid deficiency] results in increased expression of MIA mRNA (PMID 20938992)
- [Methionine deficiency co-treated with Choline deficiency co-treated with Folic Acid deficiency] results in decreased expression of MIA2 mRNA (PMID 20938992)
- [Methionine deficiency co-treated with Choline deficiency co-treated with Folic Acid deficiency] results in decreased methylation of MIB1 gene (PMID 20938992)
- [Methionine deficiency co-treated with Choline deficiency co-treated with Folic Acid deficiency] results in decreased methylation of MIB2 gene (PMID 20938992)
- [Methionine co-treated with Choline co-treated with Folic Acid co-treated with Betaine co-treated with Vitamin B 12 co-treated with Zinc co-treated with Phenobarbital] results in increased expression of MICAL1 mRNA (PMID 33549593)
- [Methionine deficiency co-treated with Choline deficiency co-treated with Folic Acid deficiency] results in increased expression of MICAL1 mRNA (PMID 20938992)
- [Methionine deficiency co-treated with Choline deficiency co-treated with Folic Acid deficiency] results in decreased expression of MICAL2 mRNA (PMID 20938992)
- [Methionine deficiency co-treated with Choline deficiency co-treated with Folic Acid deficiency] results in increased expression of MICALL1 mRNA (PMID 20938992)
- [Methionine deficiency co-treated with Choline deficiency co-treated with Folic Acid deficiency] results in increased methylation of MID1IP1 gene (PMID 20938992)
- [Methionine deficiency co-treated with Choline deficiency co-treated with Folic Acid deficiency] results in decreased expression of MIEF2 mRNA (PMID 20938992)
- [Methionine deficiency co-treated with Choline deficiency co-treated with Folic Acid deficiency] results in increased methylation of MIER3 gene (PMID 20938992)
- [Methionine deficiency co-treated with Choline deficiency co-treated with Folic Acid deficiency] results in increased expression of MILL2 mRNA (PMID 20938992)
- [Methionine deficiency co-treated with Choline deficiency co-treated with Folic Acid deficiency] results in increased methylation of MINK1 gene (PMID 20938992)
- [Methionine deficiency co-treated with Choline deficiency co-treated with Folic Acid deficiency] results in increased expression of MINPP1 mRNA (PMID 20938992)
- [Methionine deficiency co-treated with Choline deficiency co-treated with Folic Acid deficiency] results in increased expression of MIOX mRNA (PMID 20938992)
- [Methionine deficiency co-treated with Choline deficiency co-treated with Folic Acid deficiency] results in decreased expression of MIR101A mRNA (PMID 20548288)
- [Methionine deficiency co-treated with Choline deficiency co-treated with Folic Acid deficiency] results in decreased expression of MIR101B mRNA (PMID 20548288)
- [Methionine deficiency co-treated with Choline deficiency co-treated with Folic Acid deficiency] results in decreased expression of MIR107 mRNA (PMID 20548288)
- [Choline deficiency co-treated with Methionine deficiency] results in increased expression of MIR122 mRNA (PMID 24217942)
- [Methionine deficiency co-treated with Choline deficiency co-treated with Folic Acid deficiency] results in decreased expression of MIR122 mRNA (PMID 20548288)
- [Methionine deficiency co-treated with Choline deficiency co-treated with Folic Acid deficiency] results in increased expression of MIR1224 mRNA (PMID 20548288)
- [Methionine deficiency co-treated with Choline deficiency co-treated with Folic Acid deficiency] results in decreased expression of MIR130A mRNA (PMID 20548288)
- [Methionine deficiency co-treated with Choline deficiency co-treated with Folic Acid deficiency] results in increased expression of MIR134 mRNA (PMID 20548288)
- [Methionine deficiency co-treated with Choline deficiency co-treated with Folic Acid deficiency] results in decreased expression of MIR137 mRNA (PMID 20548288)
- [Methionine deficiency co-treated with Choline deficiency co-treated with Folic Acid deficiency] results in decreased expression of MIR151 mRNA (PMID 20548288)
- [Methionine deficiency co-treated with Choline deficiency co-treated with Folic Acid deficiency] results in increased expression of MIR155 mRNA (PMID 20548288)
- [[Methionine deficiency co-treated with Choline deficiency co-treated with Folic Acid deficiency] results in increased expression of MIR155 mRNA] which results in decreased expression of SOCS1 protein (PMID 20548288)
- [Methionine deficiency co-treated with Choline deficiency co-treated with Folic Acid deficiency] results in decreased expression of MIR15A mRNA (PMID 20548288)
- [Methionine deficiency co-treated with Choline deficiency co-treated with Folic Acid deficiency] results in increased expression of MIR15B mRNA (PMID 20548288)
- [Methionine deficiency co-treated with Choline deficiency co-treated with Folic Acid deficiency] results in increased expression of MIR183 mRNA (PMID 20548288)
- [Methionine deficiency co-treated with Choline deficiency co-treated with Folic Acid deficiency] results in increased expression of MIR1894 mRNA (PMID 20548288)
- [Methionine deficiency co-treated with Choline deficiency co-treated with Folic Acid deficiency] results in decreased expression of MIR191 mRNA (PMID 20548288)
- [Methionine deficiency co-treated with Choline deficiency co-treated with Folic Acid deficiency] results in decreased expression of MIR192 mRNA (PMID 20548288)
- [Methionine deficiency co-treated with Choline deficiency co-treated with Folic Acid deficiency] results in decreased expression of MIR1948 mRNA (PMID 20548288)
- [Methionine deficiency co-treated with Choline deficiency co-treated with Folic Acid deficiency] results in increased expression of MIR1983 mRNA (PMID 20548288)
- [Methionine deficiency co-treated with Choline deficiency co-treated with Folic Acid deficiency] results in increased expression of MIR200B mRNA (PMID 20548288)
- [Methionine deficiency co-treated with Choline deficiency co-treated with Folic Acid deficiency] results in increased expression of MIR200C mRNA (PMID 20548288)
- [Methionine deficiency co-treated with Choline deficiency co-treated with Folic Acid deficiency] results in decreased expression of MIR203 mRNA (PMID 20548288)
- [Methionine deficiency co-treated with Choline deficiency co-treated with Folic Acid deficiency] results in increased expression of MIR214 mRNA (PMID 20548288)
- [Methionine deficiency co-treated with Choline deficiency co-treated with Folic Acid deficiency] results in increased expression of MIR216B mRNA (PMID 20548288)
- [Methionine deficiency co-treated with Choline deficiency co-treated with Folic Acid deficiency] results in increased expression of MIR217 mRNA (PMID 20548288)
- [Methionine deficiency co-treated with Choline deficiency co-treated with Folic Acid deficiency] results in decreased expression of MIR22 mRNA (PMID 20548288)
- [Methionine deficiency co-treated with Choline deficiency co-treated with Folic Acid deficiency] results in increased expression of MIR221 mRNA (PMID 20548288)
- [Methionine deficiency co-treated with Choline deficiency co-treated with Folic Acid deficiency] results in increased expression of MIR222 mRNA (PMID 20548288)
- [Methionine deficiency co-treated with Choline deficiency co-treated with Folic Acid deficiency] results in increased expression of MIR224 mRNA (PMID 20548288)
- [Methionine deficiency co-treated with Choline deficiency co-treated with Folic Acid deficiency] results in decreased expression of MIR29C mRNA (PMID 20548288)
- [Methionine deficiency co-treated with Choline deficiency co-treated with Folic Acid deficiency] results in decreased expression of MIR30A mRNA (PMID 20548288)
- [Methionine deficiency co-treated with Choline deficiency co-treated with Folic Acid deficiency] results in decreased expression of MIR30D mRNA (PMID 20548288)
- [Methionine deficiency co-treated with Choline deficiency co-treated with Folic Acid deficiency] results in decreased expression of MIR30E mRNA (PMID 20548288)
- [Methionine deficiency co-treated with Choline deficiency co-treated with Folic Acid deficiency] results in decreased expression of MIR31 mRNA (PMID 20548288)
- [Methionine deficiency co-treated with Choline deficiency co-treated with Folic Acid deficiency] results in increased expression of MIR346 mRNA (PMID 20548288)
- [Methionine deficiency co-treated with Choline deficiency co-treated with Folic Acid deficiency] results in increased expression of MIR34A mRNA (PMID 20548288)
- [Methionine deficiency co-treated with Choline deficiency co-treated with Folic Acid deficiency] results in decreased expression of MIR351 mRNA (PMID 20548288)
- [Methionine deficiency co-treated with Choline deficiency co-treated with Folic Acid deficiency] results in increased expression of MIR379 mRNA (PMID 20548288)
- [Methionine deficiency co-treated with Choline deficiency co-treated with Folic Acid deficiency] results in increased expression of MIR382 mRNA (PMID 20548288)
- [Methionine deficiency co-treated with Choline deficiency co-treated with Folic Acid deficiency] results in increased expression of MIR421 mRNA (PMID 20548288)
- [Methionine deficiency co-treated with Choline deficiency co-treated with Folic Acid deficiency] results in decreased expression of MIR425 mRNA (PMID 20548288)
- [Methionine deficiency co-treated with Choline deficiency co-treated with Folic Acid deficiency] results in increased expression of MIR429 mRNA (PMID 20548288)
- [Methionine deficiency co-treated with Choline deficiency co-treated with Folic Acid deficiency] results in decreased expression of MIR455 mRNA (PMID 20548288)
- [Methionine deficiency co-treated with Choline deficiency co-treated with Folic Acid deficiency] results in increased expression of MIR466G mRNA (PMID 20548288)
- [Methionine deficiency co-treated with Choline deficiency co-treated with Folic Acid deficiency] results in increased expression of MIR466H mRNA (PMID 20548288)
- [Methionine deficiency co-treated with Choline deficiency co-treated with Folic Acid deficiency] results in increased expression of MIR466I mRNA (PMID 20548288)
- [Methionine deficiency co-treated with Choline deficiency co-treated with Folic Acid deficiency] results in increased expression of MIR466J mRNA (PMID 20548288)
- [Methionine deficiency co-treated with Choline deficiency co-treated with Folic Acid deficiency] results in decreased expression of MIR486 mRNA (PMID 20548288)
- [Methionine deficiency co-treated with Choline deficiency co-treated with Folic Acid deficiency] results in increased expression of MIR669C mRNA (PMID 20548288)
- [Methionine deficiency co-treated with Choline deficiency co-treated with Folic Acid deficiency] results in increased expression of MIR669F mRNA (PMID 20548288)
- [Methionine deficiency co-treated with Choline deficiency co-treated with Folic Acid deficiency] results in increased expression of MIR674 mRNA (PMID 20548288)
- [Methionine deficiency co-treated with Choline deficiency co-treated with Folic Acid deficiency] results in decreased expression of MIR676 mRNA (PMID 20548288)
- [Methionine deficiency co-treated with Choline deficiency co-treated with Folic Acid deficiency] results in increased expression of MIR708 mRNA (PMID 20548288)
- [Methionine deficiency co-treated with Choline deficiency co-treated with Folic Acid deficiency] results in increased expression of MIR714 mRNA (PMID 20548288)
- [Methionine deficiency co-treated with Choline deficiency co-treated with Folic Acid deficiency] results in increased expression of MIR762 mRNA (PMID 20548288)
- [Methionine deficiency co-treated with Choline deficiency co-treated with Folic Acid deficiency] results in decreased expression of MIR802 mRNA (PMID 20548288)
- [Methionine deficiency co-treated with Choline deficiency co-treated with Folic Acid deficiency] results in decreased expression of MIR872 mRNA (PMID 20548288)
- [Methionine deficiency co-treated with Choline deficiency co-treated with Folic Acid deficiency] results in decreased expression of MIR92B mRNA (PMID 20548288)
- [Methionine deficiency co-treated with Choline deficiency co-treated with Folic Acid deficiency] results in decreased expression of MIR99A mRNA (PMID 20548288)
- [Methionine co-treated with Choline co-treated with Folic Acid co-treated with Betaine co-treated with Vitamin B 12 co-treated with Zinc co-treated with Phenobarbital] results in increased expression of MKI67 mRNA (PMID 33549593)
- [Methionine deficiency co-treated with Choline deficiency co-treated with Folic Acid deficiency] results in increased expression of MKI67 mRNA (PMID 20938992)
- [Methionine deficiency co-treated with Choline deficiency co-treated with Folic Acid deficiency] results in increased expression of MKNK1 mRNA (PMID 20938992)
- [Methionine deficiency co-treated with Choline deficiency co-treated with Folic Acid deficiency] results in increased methylation of MKX gene (PMID 20938992)
- [Dietary Fats co-treated with Choline deficiency] results in increased expression of MLEC mRNA (PMID 29246445)
- PANX1 gene mutant form inhibits the reaction [[Dietary Fats co-treated with Choline deficiency] results in increased expression of MLEC mRNA] (PMID 29246445)
- [Methionine deficiency co-treated with Choline deficiency co-treated with Folic Acid deficiency] results in decreased methylation of MLF2 gene (PMID 20938992)
- [Methionine deficiency co-treated with Choline deficiency co-treated with Folic Acid deficiency] results in increased expression of MLLT3 mRNA (PMID 20938992)
- [Methionine deficiency co-treated with Choline deficiency co-treated with Folic Acid deficiency] results in increased methylation of MLLT6 gene (PMID 20938992)
- [Methionine deficiency co-treated with Choline deficiency co-treated with Folic Acid deficiency] results in increased expression of MLPH mRNA (PMID 20938992)
- [Methionine deficiency co-treated with Choline deficiency co-treated with Folic Acid deficiency] results in decreased expression of MLXIPL mRNA (PMID 22872676)
- [Methionine deficiency co-treated with Choline deficiency co-treated with Folic Acid deficiency] results in decreased methylation of MMGT1 gene (PMID 20938992)
- [Methionine deficiency co-treated with Choline deficiency co-treated with Folic Acid deficiency] results in increased expression of MMP12 mRNA (PMID 20938992)
- [Methionine deficiency co-treated with Choline deficiency co-treated with Folic Acid deficiency] results in increased expression of MMP13 mRNA (PMID 20938992)
- [Methionine deficiency co-treated with Choline deficiency co-treated with Folic Acid deficiency] results in decreased methylation of MMP17 gene (PMID 20938992)
- alisol A 24-acetate inhibits the reaction [[Methionine deficiency co-treated with Choline deficiency] results in increased expression of MMP2 mRNA] (PMID 27773935)
- Chenodeoxycholic Acid inhibits the reaction [[Methionine deficiency co-treated with Choline deficiency] results in increased expression of MMP2 mRNA] (PMID 27773935)
- [Choline deficiency co-treated with Folic Acid deficiency] results in increased expression of MMP2 mRNA (PMID 23439872)
- [Methionine deficiency co-treated with Choline deficiency co-treated with Folic Acid deficiency] results in increased expression of MMP2 mRNA (PMID 20548288, 20938992)
- [Methionine deficiency co-treated with Choline deficiency] results in increased expression of MMP2 mRNA (PMID 27773935)
- [Methionine deficiency co-treated with Choline deficiency co-treated with Folic Acid deficiency] results in increased expression of MMP23 mRNA (PMID 20938992)
- [Methionine deficiency co-treated with Choline deficiency co-treated with Folic Acid deficiency] results in increased expression of MMP24 mRNA (PMID 20938992)
- [Methionine deficiency co-treated with Choline deficiency co-treated with Folic Acid deficiency] results in increased expression of MMP3 mRNA (PMID 20548288, 20938992)
- [Choline deficiency co-treated with Folic Acid deficiency co-treated with Methionine deficiency] results in increased expression of MMP7 mRNA (PMID 29127188)
- [Methionine deficiency co-treated with Choline deficiency co-treated with Folic Acid deficiency] results in increased expression of MMP8 mRNA (PMID 20938992)
- 3,4,5,3',4'-pentachlorobiphenyl promotes the reaction [[Methionine deficiency co-treated with Choline deficiency] results in increased expression of MMP9 protein] (PMID 28973532)
- [Choline deficiency co-treated with Folic Acid deficiency] results in increased expression of MMP9 mRNA (PMID 23439872)
- [Methionine deficiency co-treated with Choline deficiency co-treated with Dietary Fats] promotes the reaction [cyanoginosin LR results in increased expression of MMP9 protein] (PMID 34416350)
- [Methionine deficiency co-treated with Choline deficiency] results in increased expression of MMP9 mRNA (PMID 22915297)
- [Methionine deficiency co-treated with Choline deficiency] results in increased expression of MMP9 protein (PMID 28973532)
- NLRP3 protein affects the reaction [[Methionine deficiency co-treated with Choline deficiency co-treated with Dietary Fats] promotes the reaction [cyanoginosin LR results in increased expression of MMP9 protein]] (PMID 34416350)
- Quercetin inhibits the reaction [[Methionine deficiency co-treated with Choline deficiency] results in increased expression of MMP9 mRNA] (PMID 22915297)
- [Methionine deficiency co-treated with Choline deficiency co-treated with Folic Acid deficiency] results in increased methylation of MND1 gene (PMID 20938992)
- [Methionine deficiency co-treated with Choline deficiency co-treated with Folic Acid deficiency] results in increased expression of MNS1 mRNA (PMID 20938992)
- [Methionine deficiency co-treated with Choline deficiency co-treated with Folic Acid deficiency] results in decreased methylation of MOB4 gene (PMID 20938992)
- [Methionine deficiency co-treated with Choline deficiency co-treated with Folic Acid deficiency] results in decreased expression of MOCS1 mRNA (PMID 20938992)
- [3,4,5,3',4'-pentachlorobiphenyl co-treated with Methionine deficiency co-treated with Choline deficiency] results in decreased expression of MOGAT1 mRNA (PMID 28973532)
- [Choline deficiency co-treated with Folic Acid deficiency co-treated with Methionine deficiency] results in decreased expression of MOGAT1 mRNA (PMID 29127188)
- [Methionine deficiency co-treated with Choline deficiency] results in decreased expression of MOGAT1 mRNA (PMID 28973532)
- [Methionine deficiency co-treated with Choline deficiency co-treated with Folic Acid deficiency] results in increased expression of MOGAT2 mRNA (PMID 20938992)
- [Methionine deficiency co-treated with Choline deficiency co-treated with Folic Acid deficiency] results in decreased methylation of and results in increased expression of MOK (PMID 20938992)
- [Methionine deficiency co-treated with Choline deficiency co-treated with Folic Acid deficiency] results in decreased methylation of MOK gene (PMID 20938992)
- [Methionine deficiency co-treated with Choline deficiency co-treated with Folic Acid deficiency] results in increased expression of MOK mRNA (PMID 20938992)
- [Methionine deficiency co-treated with Choline deficiency co-treated with Folic Acid deficiency] results in increased expression of MORC4 mRNA (PMID 20938992)
- [Methionine deficiency co-treated with Choline deficiency co-treated with Folic Acid deficiency] results in decreased methylation of MORF4L1 gene (PMID 20938992)
- [Methionine deficiency co-treated with Choline deficiency co-treated with Folic Acid deficiency] results in decreased expression of MOSPD3 mRNA (PMID 20938992)
- [Methionine deficiency co-treated with Choline deficiency co-treated with Folic Acid deficiency] results in decreased methylation of MPC2 gene (PMID 20938992)
- [Methionine deficiency co-treated with Choline deficiency co-treated with Folic Acid deficiency] results in decreased methylation of MPDZ gene (PMID 20938992)
- [Methionine deficiency co-treated with Choline deficiency co-treated with Folic Acid deficiency] results in increased expression of MPHOSPH6 mRNA (PMID 20938992)
- [Methionine deficiency co-treated with Choline deficiency co-treated with Folic Acid deficiency] results in increased methylation of MPP2 gene (PMID 20938992)
- [Methionine deficiency co-treated with Choline deficiency co-treated with Folic Acid deficiency] results in decreased methylation of MPP7 gene (PMID 20938992)
- [Methionine deficiency co-treated with Choline deficiency co-treated with Folic Acid deficiency] results in decreased methylation of and results in increased expression of MPPE1 (PMID 20938992)
